RC complex during G2/M-phase of cell cycle

Organism: Homo sapiens

Subunits:
Cyclin-A2 (CCNA2, UniProt P20248). Essential for the control of the cell cycle at the G1/S (start) and the G2/M (mitosis) transitions.
G2/mitotic-specific cyclin-B1 (CCNB1, UniProt P14635). Essential for the control of the cell cycle at the G2/M (mitosis) transition.
Cell division protein kinase 1 (CDK1, UniProt P06493), EC 2.7.11.22; 2.7.11.23. Plays a key role in the control of the eukaryotic cell cycle. It is required in higher cells for entry into S-phase and mitosis. p34 is a component of the kinase complex that phosphorylates the repetitive C-terminus of RNA polymerase II
Poly [ADP-ribose] polymerase 1 (PARP1, UniProt P09874), EC 2.4.2.30. Involved in the base excision repair (BER) pathway, by catalyzing the poly(ADP-ribosyl)ation of a limited number of acceptor proteins involved in chromatin architecture and in DNA metabolism. This modification follows DNA damages and appears as an obligatory step in a detection/signaling pathway leading to the reparation of DNA strand breaks. Mediates the poly(ADP-ribosyl)ation of APLF and CHFR. Positively regulates the transcription of MTUS1 and negatively regulates the transcription of MTUS2/TIP150. With EEF1A1 and TXK, forms a complex that acts as a T-helper 1 (Th1) cell-specific transcription factor and binds the promoter of IFN-gamma to directly regulate its transcription, and is thus involved importantly in Th1 cytokine production.
DNA polymerase alpha catalytic subunit (POLA1, UniProt P09884), EC 2.7.7.7. Plays an essential role in the initiation of DNA replication. During the S phase of the cell cycle, the DNA polymerase alpha complex (composed of a catalytic subunit POLA1/p180, a regulatory subunit POLA2/p70 and two primase subunits PRIM1/p49 and PRIM2/p58) is recruited to DNA at the replicative forks via direct interactions with MCM10 and WDHD1. The primase subunit of the polymerase alpha complex initiates DNA synthesis by oligomerising short RNA primers on both leading and lagging strands. These primers are initially extended by the polymerase alpha catalytic subunit and subsequently transferred to polymerase delta and polymerase epsilon for processive synthesis on the lagging and leading strand, respectively. The reason this transfer occurs is because the polymerase alpha has limited processivity and lacks intrinsic 3' exonuclease activity for proofreading error, and therefore is not well suited for replicating long complexes.
DNA polymerase delta catalytic subunit (POLD1, UniProt P28340), EC 2.7.7.7. Possesses two enzymatic activities: DNA synthesis (polymerase) and an exonucleolytic activity that degrades single stranded DNA in the 3'- to 5'-direction. Required with its accessory proteins (proliferating cell nuclear antigen (PCNA) and replication factor C (RFC) or activator 1) for leading strand synthesis. Also involved in completing Okazaki fragments initiated by the DNA polymerase alpha/primase complex.
DNA polymerase epsilon catalytic subunit A (POLE, UniProt Q07864), EC 2.7.7.7. Participates in DNA repair and in chromosomal DNA replication.
Replication factor C subunit 1 (RFC1, UniProt P35251)
Replication factor C subunit 2 (RFC2, UniProt P35250). The elongation of primed DNA templates by DNA polymerase delta and epsilon requires the action of the accessory proteins proliferating cell nuclear antigen (PCNA) and activator 1. This subunit binds ATP (By similarity).
Replication protein A 70 kDa DNA-binding subunit (RPA1, UniProt P27694). As part of the heterotrimeric replication protein A complex (RPA/RP-A), binds and stabilizes single-stranded DNA intermediates, that form during DNA replication or upon DNA stress. It prevents their reannealing and in parallel, recruits and activates different proteins and complexes involved in DNA metabolism. Thereby, it plays an essential role both in DNA replication and the cellular response to DNA damage (PubMed:9430682). In the cellular response to DNA damage, the RPA complex controls DNA repair and DNA damage checkpoint activation. Through recruitment of ATRIP activates the ATR kinase a master regulator of the DNA damage response (PubMed:24332808). It is required for the recruitment of the DNA double-strand break repair factors RAD51 and RAD52 to chromatin in response to DNA damage (PubMed:17765923). Also recruits to sites of DNA damage proteins like XPA and XPG that are involved in nucleotide excision repair and is required for this mechanism of DNA repair (PubMed:7697716). Plays also a role in base excision repair (BER) probably through interaction with UNG (PubMed:9765279). Through RFWD3 may activate CHEK1 and play a role in replication checkpoint control. Also recruits SMARCAL1/HARP, which is involved in replication fork restart, to sites of DNA damage. May also play a role in telomere maintenance (PubMed:17959650). As part of the alternative replication protein A complex, aRPA, binds single-stranded DNA and probably plays a role in DNA repair. Compared to the RPA2-containing, canonical RPA complex, may not support chromosomal DNA replication and cell cycle progression through S-phase. The aRPA may not promote efficient priming by DNA polymerase alpha but could support DNA synthesis by polymerase delta in presence of PCNA and replication factor C (RFC), the dual incision/excision reaction of nucleotide excision repair and RAD51-dependent strand exchange (PubMed:19996105).
Replication protein A 32 kDa subunit (RPA2, UniProt P15927). As part of the heterotrimeric replication protein A complex (RPA/RP-A), binds and stabilizes single-stranded DNA intermediates, that form during DNA replication or upon DNA stress. It prevents their reannealing and in parallel, recruits and activates different proteins and complexes involved in DNA metabolism. Thereby, it plays an essential role both in DNA replication and the cellular response to DNA damage. In the cellular response to DNA damage, the RPA complex controls DNA repair and DNA damage checkpoint activation. Through recruitment of ATRIP activates the ATR kinase a master regulator of the DNA damage response. It is required for the recruitment of the DNA double-strand break repair factors RAD51 and RAD52 to chromatin in response to DNA damage. Also recruits to sites of DNA damage proteins like XPA and XPG that are involved in nucleotide excision repair and is required for this mechanism of DNA repair. Plays also a role in base excision repair (BER) probably through interaction with UNG. Through RFWD3 may activate CHEK1 and play a role in replication checkpoint control. Also recruits SMARCAL1/HARP, which is involved in replication fork restart, to sites of DNA damage. May also play a role in telomere maintenance.
Replication protein A 14 kDa subunit (RPA3, UniProt P35244). As part of the heterotrimeric replication protein A complex (RPA/RP-A), binds and stabilizes single-stranded DNA intermediates that form during DNA replication or upon DNA stress. It prevents their reannealing and in parallel, recruits and activates different proteins and complexes involved in DNA metabolism. Thereby, it plays an essential role both in DNA replication and the cellular response to DNA damage (PubMed:9430682). In the cellular response to DNA damage, the RPA complex controls DNA repair and DNA damage checkpoint activation. Through recruitment of ATRIP activates the ATR kinase a master regulator of the DNA damage response (PubMed:24332808). It is required for the recruitment of the DNA double-strand break repair factors RAD51 and RAD52 to chromatin, in response to DNA damage. Also recruits to sites of DNA damage proteins like XPA and XPG that are involved in nucleotide excision repair and is required for this mechanism of DNA repair (PubMed:7697716). Plays also a role in base excision repair (BER), probably through interaction with UNG (PubMed:9765279). Through RFWD3 may activate CHEK1 and play a role in replication checkpoint control. Also recruits SMARCAL1/HARP, which is involved in replication fork restart, to sites of DNA damage. May also play a role in telomere maintenance. RPA3 has its own single-stranded DNA-binding activity and may be responsible for polarity of the binding of the complex to DNA (PubMed:19010961). As part of the alternative replication protein A complex, aRPA, binds single-stranded DNA and probably plays a role in DNA repair. Compared to the RPA2-containing, canonical RPA complex, may not support chromosomal DNA replication and cell cycle progression through S-phase. The aRPA may not promote efficient priming by DNA polymerase alpha but could support DNA synthesis by polymerase delta in presence of PCNA and replication factor C (RFC), the dual incision/excision reaction of nucleotide excision repair and RAD51-dependent strand exchange (PubMed:19996105).
DNA topoisomerase 1 (TOP1, UniProt P11387), EC 5.99.1.2